A KEGG module

Reaction steps:
1) Sedoheptulose 7-phosphate => D-glycero-alpha-D-manno-Heptose 7-phosphate. Sedoheptulose 7-phosphate <=> D-glycero-alpha-D-manno-Heptose 7-phosphate (R09769, EC 5.3.1.28); catalysed by D-sedoheptulose 7-phosphate isomerase (gmhA, lpcA, K03271). Genes: E. coli gmhA.
2) D-glycero-alpha-D-manno-Heptose 7-phosphate => D-glycero-alpha-D-manno-Heptose 1,7-bisphosphate. D-glycero-alpha-D-manno-Heptose 7-phosphate + ATP <=> D-glycero-alpha-D-manno-Heptose 1,7-bisphosphate + ADP (R09770, EC 2.7.1.168); catalysed by D-glycero-alpha-D-manno-heptose-7-phosphate kinase (hddA, K07031).
3) D-glycero-alpha-D-manno-Heptose 1,7-bisphosphate => D-glycero-alpha-D-manno-Heptose 1-phosphate. D-glycero-alpha-D-manno-Heptose 1,7-bisphosphate + H2O <=> D-glycero-alpha-D-manno-Heptose 1-phosphate + Orthophosphate (R09771, EC 3.1.3.83); catalysed by D-glycero-D-manno-heptose 1,7-bisphosphate phosphatase (gmhB, K03273). Genes: E. coli gmhB.
4) D-glycero-alpha-D-manno-Heptose 1-phosphate => GDP-D-glycero-alpha-D-manno-heptose. D-glycero-alpha-D-manno-Heptose 1-phosphate + GTP <=> GDP-D-glycero-alpha-D-manno-heptose + Diphosphate (R09772, EC 2.7.7.71); catalysed by D-glycero-alpha-D-manno-heptose 1-phosphate guanylyltransferase (hddC, K15669).

Required orthologs, block by block:
1) D-sedoheptulose 7-phosphate isomerase (gmhA, lpcA, K03271)
2) D-glycero-alpha-D-manno-heptose-7-phosphate kinase (hddA, K07031)
3) D-glycero-D-manno-heptose 1,7-bisphosphate phosphatase (gmhB, K03273)
4) D-glycero-alpha-D-manno-heptose 1-phosphate guanylyltransferase (hddC, K15669)

Logical definition:
K03271 K07031 K03273 K15669

The module described above: GDP-DDmanHep biosynthesis, sedoheptulose-7P => GDP-DDmanHep
KEGG module M01028
Type: Pathway module

Pathways:
- O-Antigen nucleotide sugar biosynthesis (map00541)
- Metabolic pathways (map01100)
- Biosynthesis of nucleotide sugars (map01250)
